Pathway figure: Biosynthetic pathway of tannshinones
Paper: Metabolic and Transcriptomic Approaches of Chitosan and Water Stress on Polyphenolic and Terpenoid Components and Gene Expression in Salvia abrotanoides (Karl.) and S. yangii. Farzaneh Khodadadi, et al. Int J Mol Sci. 2023 Oct;24(20). PMC10607810, F3

Caption: Biosynthetic pathway of tannshinones. KSL—kaurene synthase-like; DXS2—1-Deoxy-D-Xylulose 5−Phosphate Synthase 2; and HMGR−3−hydroxy-3−methyl−glutaryl−reductase.
